Cfp: innate immunity interactions
Curated in InnateDB. Organism: Mus musculus.

Hepacam interacts with Cfp (physical association). unspecified method, PMID 18203261